A compound

Properties
- Formula: C18H34O2
- Exact mass: 282.2559
- Mol weight: 282.46

Reactions
- (R)-10-Hydroxystearate <=> this compound + H2O (R02813, EC 4.2.1.53)
- Oleoyl-[acyl-carrier protein] + H2O <=> Acyl-carrier protein + this compound (R02814, EC 3.1.2.14)
- Oleoyl-CoA + H2O <=> CoA + this compound (R08176, EC 3.1.2.2)
- this compound + [Reduced NADPH---hemoprotein reductase] + Oxygen <=> 18-Hydroxyoleate + [Oxidized NADPH---hemoprotein reductase] + H2O (R09452, EC 1.14.14.80, 1.14.-.-)
- this compound + Lipid hydroperoxide <=> 9,10-Epoxystearate + Alcohol (R09462, EC 1.11.2.3)
- Oleamide + H2O <=> this compound + Ammonia (R09537, EC 3.5.1.99)
- this compound + Oxygen <=> (8E,10S)-10-Hydroperoxyoctadeca-8-enoate (R10576, EC 1.13.11.77)

Pathways
- Fatty acid biosynthesis (map00061)
- Cutin, suberine and wax biosynthesis (map00073)
- Biosynthesis of unsaturated fatty acids (map01040)
- Biosynthesis of plant secondary metabolites (map01060)
- Longevity regulating pathway - worm (map04212)

Classification
- Compounds with biological roles > Lipids > Fatty acids > Unsaturated fatty acids
- Lipids > FA  Fatty acyls > FA01 Fatty Acids and Conjugates > FA0103 Unsaturated fatty acids > Monounsaturated fatty acids
- Phytochemical compounds > Fatty acids related compounds > Fatty acids > Unsaturated fatty acids

The compound described above: (9Z)-Octadecenoic acid
KEGG compound C00712
Also called: (Z)-Octadec-9-enoic acid; Oleate; Oleic acid

Comment
- Same as: D02315

Cross-references
- CAS: 112-80-1
- PubChem: 3978
- ChEBI: 16196
- LIPIDMAPS: LMFA01030002
- KNApSAcK: C00001232
- PDB-CCD: OLA[PDBj]
- NIKKAJI: J2.460K
